Limonene and pinene degradation in Homo sapiens
Subsystem of Recon3D, a genome-scale metabolic model of Homo sapiens. It holds 3 reactions and 2 genes.

1. Cytochrome P450 2C9
   H+ + Limnen c + Nicotinamide adenine dinucleotide phosphate - reduced + O2 -> (-)-trans-carveol + H2O + Nicotinamide adenine dinucleotide phosphate  (cytosol)
   Genes: CYP2C9 or CYP2C19

2. Cytochrome P450 2C9, EC 1.14.13.49
   H+ + Limnen c + Nicotinamide adenine dinucleotide phosphate - reduced + O2 -> H2O + Nicotinamide adenine dinucleotide phosphate + Perillyl alcohol  (cytosol)
   Genes: CYP2C9 or CYP2C19

3. Cytochrome P450 2C9
   (+)-alpha-Pinene + H+ + Nicotinamide adenine dinucleotide phosphate - reduced + O2 -> Alpha-Pinene-oxide + H2O + Nicotinamide adenine dinucleotide phosphate  (cytosol)
   Genes: CYP2C9 or CYP2C19